Aromatic alcohol (cpd11784) in ModelSEED biochemistry

BiGG bzalc

Consumed in:
- NAD + Aromatic alcohol <=> NADH + H+ + Aromatic aldehyde (rxn06007)
- NADP + Aromatic alcohol <=> NADPH + H+ + Aromatic aldehyde (rxn06008, EC 1.1.1.91)